Sf1: innate immunity interactions
Curated in InnateDB. Organism: Mus musculus.

- Sf1 interacts with Ctnnb1 (physical association). chromatin immunoprecipitation assay, gonadotrophic cell, PMID 17244763
- Sf1 interacts with Lhb (physical association; Lhb dna). chromatin immunoprecipitation assay, gonadotrophic cell, PMID 17244763